EC 3.1.3.2: acid phosphatase (BRENDA) (part 2 of 16)
Molecular weight in Homo sapiens: 50000 Da (2 * 50000, SDS-PAGE) [Lin 1987]; 100000 Da (gel filtration, sucrose density gradient sedimentation) [Lin 1987]; 30000 Da (gel filtration) [Hayman 1989]; 34000 Da (x * 34000, SDS-PAGE) [Ketcham 1985]; 48000 Da (2 * 48000, urinary enzyme, SDS-PAGE) [Gieselmann 1984, Wojcieszyn 1979]; 90000 Da (gel filtration) [Gieselmann 1984]; 55000 Da (2 * 55000, isoenzyme PAP-II, SDS-PAGE) [Lin 1983]; 120000 Da (isoenzyme PAP-II, gel filtration) [Lin 1983]; 97000 Da (urinary enzyme, sucrose density gradient ultracentrifugation) [Wojcieszyn 1979]; 100000 Da (urinary enzyme, gel filtration, native gradient PAGE) [Wojcieszyn 1979]; 93000 Da (gel filtration) [Saini 1978]; 89100 Da (sucrose density gradient centrifugation) [Hollander 1971]; 100000 Da [Hollander 1971]; 30000 Da (1 * 30000, SDS-PAGE) [Hayman 1988]; 35850 Da (mass spectroscopy) [Hayman 1994]; 36000 Da (1 * 36000, SDS-PAGE) [Hayman 1994]; 17000-18000 Da (gel filtration) [Dissing 1990]; two peaks over a broad range [Tanaka 2004]; 55000 Da (x * 55000, prostatic enzyme, SDS-PAGE) [Tanaka 2004]; 100000 Da (gel filtration) [Luchter-Wasylewska 2016]
pH optimum in Homo sapiens: 5.5-5.7 (in sodium acetate buffer for all substrates) [Hayman 1989]; 4 [Gieselmann 1984]; 5.5 (isoenzyme PAP-I) [Lin 1983]; 6 (isoenzyme PAP-II) [Lin 1983]; 4 (broad optimum near pH 4) [Wang 1976]; 5.8 (urinary enzyme) [Wojcieszyn 1979]; 5.5 [Hollander 1971]; 4.8-5 (hydrolysis of p-nitrophenyl phosphate in acetate buffer) [Dipietro 1971]; 5.2-5.3 (hydrolysis of p-nitrophenyl phosphate in citrate buffer) [Dipietro 1971]; 5.7 [Hayman 1988]; 5 [Hayman 1994]; 5.2 (recombinant extracellular enzyme, isoenzyme 5a) [Janckila 2002]; 5.8 (recombinant intracellular enzyme, isoenzyme 5b) [Janckila 2002]; 5-5.5 (MES buffer, recombinant enzyme) [Miyazaki 2001]; 6-6.5 (MES buffer, enzyme from placenta) [Miyazaki 2001]; 5.4-5.6 [Fagerlund 2006]; 6.2-6.4 (pH optimum is shifted in presence of ascorbate or by trypsin cleavage) [Fagerlund 2006]; pH profile and influence of kinetics for recombinant wild-type and mutant enzymes [Funhoff 2005]; 3.8 (recombinant mutant H92A) [Funhoff 2005]; 4.4 (recombinant mutant H92N) [Funhoff 2005]; 5.5 (recombinant wild-type enzyme) [Funhoff 2005]; 5.2 [Janckila 2005]; 5 (assay at) [Partanen 2005, de Souza Malaspina 2008]; 5.5 (assay at) [Kawaguchi 2008]
pH range in Homo sapiens: 4.8-6.6 [Fagerlund 2006]; 4-7 [Tanaka 2004]; 4-8 [Janckila 2005]
Temperature optimum in Homo sapiens: 37 °C (assay at) [Fagerlund 2006, Tanaka 2004, Partanen 2005, Kawaguchi 2008, de Souza Malaspina 2008]
pH stability in Homo sapiens: 4-7 (stable) [Hayman 1989]
Thermal stability in Homo sapiens: 20 °C (20 h, stable) [Gieselmann 1984]; 37 °C (20 h, 27% loss of activity) [Gieselmann 1984]; 50 °C (90 min, 74% loss of activity) [Gieselmann 1984]; 70 °C (10 min, more than 95% loss of activity) [Gieselmann 1984]; 37 °C (90 min, isoenzyme PAP-I and PAP-II, 40% loss of activity) [Lin 1983]; 54 °C (5 min, rapid loss of about 35% of activity) [Wang 1976]; 37 °C (2 h, 39% loss of activity of urinary enzyme, 88% loss of activity of prostatic enzyme) [Wojcieszyn 1979]; 63 °C (heat denaturation of isoenzyme Cf) [Dissing 1990]; 66 °C (heat denaturation of isoenzyme Cs) [Dissing 1990]
Stability in Homo sapiens: loses more than 90% of activity in 3 M urea at 25°C, pH 7.0 [Hollander 1971]
Storage in Homo sapiens: -20°C, 20 days, 60% loss of activity [Ketcham 1985]; 4°C, 48 h, complete loss of activity [Ketcham 1985]; -20°C, 50% glycerol, 15 months, stable [Gieselmann 1984]; -25°C, pH 6.0, stable for years [Hollander 1971]
Crystal structure in Homo sapiens: recombinant enzyme expressed in Escherichia coli and Pichia pastoris, the enzyme is in its oxidized, inactive state with both iron ions at the active site are Fe3+, X-ray diffraction structure determination and analysis at 2.2 A resolution [Strater 2005]
Cloning in Homo sapiens: gene structure and promoter organization [Geier 1989]; type 5 acid phospahatase, expression in Sf9 cells [Hayman 1994]; transfection of the human ACP 5 gene into CHO cells and cloning of a stable cell line (CHO/TRAP 8F5) that expresses high levels of TRACP activity both intracellularly and as a secreted product. Secreted recombinant TRACPs have all characteristics of natural serum TRACP 5a. The intracellular TRACPs have all the same characteristics of natiral serum TRACP 5b [Janckila 2002]; expression in Sf9 insect cells [Miyazaki 2001]; expression in Spodopetra frugiperda Sf9 cells using the baculovirus infection system [Valizadeh 2004]; expression of TRACP in Spodopetra frugiperda Sf9 cells using the baculovirus infection system [Fagerlund 2006]; expression in Escherichia coli and Pichia pastoris [Strater 2005]
Purification in Homo sapiens: isoenzyme A, B and C 103 [Hayman 1989, Ketcham 1985, Gieselmann 1984, Lin 1983, Wojcieszyn 1979, Saini 1978, Dipietro 1971, Hayman 1988, Kaija 1999, Dissing 1990]; urine [Wojcieszyn 1979]; acid phosphatase III [Dipietro 1971]; recombinant enzyme [Miyazaki 2001]; recombinant enzyme to over 95% purity [Valizadeh 2004]; recombinant enzyme 84fold from Sf9 insect cells by cation exchange chromatography and 2-step gel filtration [Fagerlund 2006]; from seminal plasma by anion exchange chromatography and gel filtration [Tanaka 2004]; TRAP 5a and 5b are highly purified from human blood and femur extracts, respectively, and after purifying the TRAPs by successive chromatography on a series of lectin affinity columns, the chromatographs obtained are used to estimate the composition of their sugar chain structure. TRAP 5a mainly contains a high-mannose-type sugar chain, while TRAP 5b has multi-antennary complex-type sugar chain. These results indicate that the differences between TRAP 5a and 5b consist not only of a difference in modification by sialic acid but differences in other sugar chain structures [Kawaguchi 2008]; thiophilic absorption chromatography, preparative SDS-PAGE [White 2009]
Application in Homo sapiens: medicine (the enzyme can be used as a marker for diagnosis and therapy control of cancer of the prostate gland) [Ostrowski 1994]; diagnostics (isozyme 5 a is a biomarker for chromic inflammatory disease e.g. rheumatoid arthritis) [Janckila 2005]; medicine (serum TRACP5b is a good marker for serum bone resorption in predialysis chronic kidney disease patients, as it is not affected by renal dysfunction) [Yamada 2008]; molecular biology (TRAP activity is modulated during osteoblastic differentiation, possibly in response to the redox state of the cell) [de Souza Malaspina 2008]; medicine (serum biomarker of prostate cancers) [White 2009]
Names used in Homo sapiens: TRACP [Janckila 2002, Fagerlund 2006]; type-5 tartrate-resistant phosphatase [Janckila 2002]; tartrate-resistant acid phosphatase [Miyazaki 2001, Fagerlund 2006, Janckila 2005, Adams 2007, Kawaguchi 2008, de Souza Malaspina 2008]; TRAP [Miyazaki 2001, Adams 2007, de Souza Malaspina 2008]; purple acid phosphatase [Valizadeh 2004, Fagerlund 2006, Funhoff 2005, Strater 2005, Adams 2007, Flanagan 2006]; PAP [Funhoff 2005, Tanaka 2004, Strater 2005, Flanagan 2006, Sharma 2008, Sowa 2010, Luchter-Wasylewska 2016]; LPA-phosphatase [Tanaka 2004]; prostatic acid phosphatase [Tanaka 2004, White 2009, Luchter-Wasylewska 2016]; TRACP 5a [Janckila 2005]; TRACP 5b [Janckila 2005]; acid phosphotyrosine phosphatase [Partanen 2005]; phosphotyrosine phosphatase [Partanen 2005]; erythrocyte-specific acid phosphatase (ESAP, isozyme) [Garba 2006]; tartrate-resistant acid phosphatase (TRAP, isozyme) [Garba 2006]; type 5 acid phosphatase [Adams 2007, Flanagan 2006]; Acp5 [Flanagan 2006]; acid phosphatase [Vovk 2008, Sowa 2010]; TRAP 5a [Kawaguchi 2008]; TRAP 5b [Kawaguchi 2008]; serum tartrate-resistant acid phosphatase [Yamada 2008]; TRACP5b [Yamada 2008]; prostate acid phosphatase [Sharma 2008]; cPAcP [Chuang 2010]; human prostatic acid phosphatase [Chuang 2010]

Protein in Arabidopsis thaliana: studied in [Coello 2002, Reddy 2010, Jin 2011, Tran 2010, Wang 2011, Zhang 2014]; PAP26 (Q949Y3) [Veljanovski 2006]; ecotype Columbia [Zhang 2008]; PAP13 (O48840), PAP23 (Q6TPH1), PAP15 (Q9SFU3) (PAP13 (O48840): syncytia induced by nematode Heterodera schachtii; PAP23 (Q6TPH1): syncytia induced by nematode Heterodera schachtii; PAP15 (Q9SFU3): syncytia induced by nematode Heterodera schachtii) [Siddique 2009]; PAP15 (Q9SFU3) (purple acid phosphatase with phytase activity) [Kuang 2009]; At1g54780 (Q9ZVL6) [Wu 2011]; ecotypes Columbia, NOK2, N1438, and N1380 [Nasri 2016]
Natural substrates and products in Arabidopsis thaliana: roots respond to the absence of an exogenous phosphate source with an increase in the specific activities of secreted acid phosphatases. The enzyme may have a role in mobilizing organic phosphate in the soil [Coello 2002]
Substrates and products in Arabidopsis thaliana: 4-nitrophenyl phosphate + H2O -> 4-nitrophenol + phosphate [Coello 2002, Kuang 2009, Jin 2011, Wu 2011, Wang 2011]; ADP + H2O -> ? (58% of the activity with 4-nitrophenyl phosphate) [Coello 2002]; ATP + H2O -> ? (68% of the activity with 4-nitrophenyl phosphate) [Coello 2002]; D-fructose 6-phosphate + H2O -> D-fructose + phosphate (17% of the activity with 4-nitrophenyl phosphate) [Coello 2002]; D-glucose 1-phosphate + H2O -> D-glucose + phosphate (8.3% of the activity with 4-nitrophenyl phosphate) [Coello 2002]; diphosphate + H2O -> 2 phosphate (169% of the activity with 4-nitrophenyl phosphate) [Coello 2002]; phosphoenolpyruvate + H2O -> ? (83.5% of the activity with 4-nitrophenyl phosphate) [Coello 2002]; polyphosphate + H2O -> ? (72% of the activity with 4-nitrophenyl phosphate) [Coello 2002]; AMP + H2O -> adenosine + phosphate (9% activity compared to phosphoenolpyruvate) [Veljanovski 2006]; ATP + H2O -> ADP + phosphate (17% activity compared to phosphoenolpyruvate) [Veljanovski 2006]; D-fructose 6-phosphate + H2O -> D-fructose + phosphate (19% activity compared to phosphoenolpyruvate) [Veljanovski 2006]; D-glucose 6-phosphate + H2O -> D-glucose + phosphate (46% activity compared to phosphoenolpyruvate) [Veljanovski 2006]; D-ribose 5-phosphate + H2O -> D-ribose + phosphate (40% activity compared to phosphoenolpyruvate) [Veljanovski 2006]; dAMP + H2O -> 2'-deoxyadenosine + phosphate (16% activity compared to phosphoenolpyruvate) [Veljanovski 2006]; diphosphate + H2O -> 2 phosphate (86% activity compared to phosphoenolpyruvate) [Veljanovski 2006]; GTP + H2O -> GDP + phosphate (16% activity compared to phosphoenolpyruvate) [Veljanovski 2006]; no activity with phytic acid, phosphocholine, or bis-p-nitrophenyl phosphate (5 mM each) [Veljanovski 2006]; NADP+ + H2O -> NAD+ + phosphate (55% activity compared to phosphoenolpyruvate) [Veljanovski 2006]; p-nitrophenyl phosphate + H2O -> p-nitrophenol + phosphate (89% activity compared to phosphoenolpyruvate) [Veljanovski 2006]; phenylphosphate + H2O -> phenol + phosphate (100% activity compared to phosphoenolpyruvate) [Veljanovski 2006]; phosphoenolpyruvate + H2O -> pyruvate + phosphate (100% activity) [Veljanovski 2006]; phosphothreonine + H2O -> threonine + phosphate (39% activity compared to phosphoenolpyruvate) [Veljanovski 2006]; phosphotyrosine + H2O -> tyrosine + phosphate (51% activity compared to phosphoenolpyruvate) [Veljanovski 2006]; ATP + H2O -> ADP + phosphate [Zhang 2008, Wang 2011]
Substrates and products in Arabidopsis thaliana: D-glucose 6-phosphate + H2O -> D-glucose + phosphate [Zhang 2008]; D-myo-inositol 1-phosphate + H2O -> D-myo-inositol + phosphate [Zhang 2008]; p-nitrophenyl phosphate + H2O -> p-nitrophenol + phosphate [Zhang 2008]; 1-oleoyl lysophosphatidic acid + H2O -> 1-oleoyl glycerol + phosphate (further substrates: lauroyl-, myristoyl-, palmitoyl- and stearoyl lysophosphatidic acid) [Reddy 2010]; 3-phosphoglycerate + H2O -> glycerate + phosphate (69% of the activity with 4-nitrophenylphosphate) [Kuang 2009]; ADP + H2O -> ? + phosphate (50% of the activity with 4-nitrophenylphosphate) [Kuang 2009]; D-glucose 6-phosphate + H2O -> D-glucose + phosphate (20% of the activity with 4-nitrophenylphosphate) [Kuang 2009]; dATP + H2O -> ? + phosphate (31% of the activity with 4-nitrophenylphosphate) [Kuang 2009]; dCTP + H2O -> ? + phosphate (35% of the activity with 4-nitrophenylphosphate) [Kuang 2009]; dGTP + H2O -> ? + phosphate (52% of the activity with 4-nitrophenylphosphate) [Kuang 2009]; diphosphate + H2O -> 2 phosphate [Kuang 2009]; diphosphate + H2O -> 2 phosphate (95% of the activity with 4-nitrophenylphosphate) [Kuang 2009]; dTTP + H2O -> ? + phosphate (37% of the activity with 4-nitrophenylphosphate) [Kuang 2009]; glycerol 3-phosphate + H2O -> glycerol + phosphate (43% of the activity with 4-nitrophenylphosphate) [Kuang 2009]; myo-inositol hexakisphosphate + H2O -> 1D-myo-inositol 1,2,4,5,6-pentakisphosphate + 1D-myo-inositol-1,2,5,6 tetrakisphosphate + phosphate (7% of the activity with 4-nitrophenylphosphate) [Kuang 2009]; O-phospho-L-serine + H2O -> L-serine + phosphate (25% of the activity with 4-nitrophenylphosphate) [Kuang 2009]; O-phospho-L-tyrosine + H2O -> L-tyrosine + phosphate (28% of the activity with 4-nitrophenylphosphate) [Kuang 2009]; p-nitrophenyl phosphate + H2O -> p-nitrophenol + phosphate (further substrates: 3-phosphoglyceric acid, ADP, dGTP, glucose 3-phosphate, dTTP, dCTP, dATP, O-phospho-Tyr, O-phospho-Ser, glucose 6-phosphate, CMP, O-phospho-Thr, ribose 5-phosphate, ATP, fructose 6-phosphate, AMP, GMP) [Kuang 2009]; phosphoenolpyruvate + H2O -> pyruvate + phosphate [Kuang 2009]; phosphoenolpyruvate + H2O -> pyruvate + phosphate (92% of the activity with 4-nitrophenylphosphate) [Kuang 2009]; phytate + H2O -> ? + phosphate [Kuang 2009]; sodium phytate + H2O -> ? [Kuang 2009]; 1-naphthyl phosphate + H2O -> 1-naphthol + phosphate (relative activity: 43% compared to phosphoenolpyruvate as substrate) [Tran 2010]
Substrates and products in Arabidopsis thaliana: 1-naphthyl phosphate + H2O -> 1-naphthol + phosphate (relative activity: 53% compared to phosphoenolpyruvate as substrate) [Tran 2010]; 2-naphthyl phosphate + H2O -> 2-naphthol + phosphate (relative activity: 116% compared to phosphoenolpyruvate as substrate) [Tran 2010]; 2-naphthyl phosphate + H2O -> 2-naphthol + phosphate (relative activity: 118% compared to phosphoenolpyruvate as substrate) [Tran 2010]; 3-phosphoglycerate + H2O -> glycerate + phosphate (relative activity: 38% compared to phosphoenolpyruvate as substrate) [Tran 2010]; 3-phosphoglycerate + H2O -> glycerate + phosphate (relative activity: 67% compared to phosphoenolpyruvate as substrate) [Tran 2010]; 4-nitrophenyl phosphate + H2O -> 4-nitrophenol + phosphate (relative activity: 101% compared to phosphoenolpyruvate as substrate) [Tran 2010]; 4-nitrophenyl phosphate + H2O -> 4-nitrophenol + phosphate (relative activity: 83% compared to phosphoenolpyruvate as substrate) [Tran 2010]; 6-phospho-D-gluconate + H2O -> gluconate + phosphate (relative activity: 67% compared to phosphoenolpyruvate as substrate) [Tran 2010]; 6-phospho-D-gluconate + H2O -> gluconate + phosphate (relative activity: 69% compared to phosphoenolpyruvate as substrate) [Tran 2010]; ADP + H2O -> AMP + phosphate (relative activity: 68% compared to phosphoenolpyruvate as substrate) [Tran 2010]; ADP + H2O -> AMP + phosphate (relative activity: 77% compared to phosphoenolpyruvate as substrate) [Tran 2010]; ATP + H2O -> ADP + phosphate (relative activity: 52% compared to phosphoenolpyruvate as substrate) [Tran 2010]; ATP + H2O -> ADP + phosphate (relative activity: 81% compared to phosphoenolpyruvate as substrate) [Tran 2010]; D-ribose 3-phosphate + H2O -> D-ribose + phosphate (relative activity: 25% compared to phosphoenolpyruvate as substrate) [Tran 2010]; D-ribose 3-phosphate + H2O -> D-ribose + phosphate (relative activity: 41% compared to phosphoenolpyruvate as substrate) [Tran 2010]; D-ribose 5-phosphate + H2O -> D-ribose + phosphate (relative activity: 50% compared to phosphoenolpyruvate as substrate) [Tran 2010]; D-ribose 5-phosphate + H2O -> D-ribose + phosphate (relative activity: 9% compared to phosphoenolpyruvate as substrate) [Tran 2010]; dAMP + H2O -> deoxyadenosine + phosphate (relative activity: 12% compared to phosphoenolpyruvate as substrate) [Tran 2010]; dAMP + H2O -> deoxyadenosine + phosphate (relative activity: 19% compared to phosphoenolpyruvate as substrate) [Tran 2010]
Substrates and products in Arabidopsis thaliana: glycerol 3-phosphate + H2O -> glycerol + phosphate (relative activity: 44% compared to phosphoenolpyruvate as substrate) [Tran 2010]; glycerol 3-phosphate + H2O -> glycerol + phosphate (relative activity: 59% compared to phosphoenolpyruvate as substrate) [Tran 2010]; GTP + H2O -> GDP + phosphate (relative activity: 29% compared to phosphoenolpyruvate as substrate) [Tran 2010]; GTP + H2O -> GDP + phosphate (relative activity: 45% compared to phosphoenolpyruvate as substrate) [Tran 2010]; L-phosphoserine + H2O -> L-serine + phosphate (relative activity: 14% compared to phosphoenolpyruvate as substrate) [Tran 2010]; L-phosphoserine + H2O -> L-serine + phosphate (relative activity: 26% compared to phosphoenolpyruvate as substrate) [Tran 2010]; L-phosphothreonine + H2O -> L-threonine + phosphate (relative activity: 29% compared to phosphoenolpyruvate as substrate) [Tran 2010]; L-phosphothreonine + H2O -> L-threonine + phosphate (relative activity: 49% compared to phosphoenolpyruvate as substrate) [Tran 2010]; Na diphosphate + H2O -> ? (relative activity: 41% compared to phosphoenolpyruvate as substrate) [Tran 2010]; Na diphosphate + H2O -> ? (relative activity: 63% compared to phosphoenolpyruvate as substrate) [Tran 2010]; phenyl phosphate + H2O -> phenol + phosphate (relative activity: 96% compared to phosphoenolpyruvate as substrate) [Tran 2010]; phenyl phosphate + H2O -> phenol + phosphate (relative activity: 98% compared to phosphoenolpyruvate as substrate) [Tran 2010]; phosphoenolpyruvate + H2O -> pyruvate + phosphate (relative activity: 100% compared to phosphoenolpyruvate as substrate) [Tran 2010]; tyrosine phosphate + H2O -> tyrosine + phosphate (relative activity: 60% compared to phosphoenolpyruvate as substrate) [Tran 2010]; tyrosine phosphate + H2O -> tyrosine + phosphate (relative activity: 71% compared to phosphoenolpyruvate as substrate) [Tran 2010]; 6,8 difluoro-4-methylumbelliferyl phosphate + H2O -> 6,8 difluoro-4-methylumbelliferol + phosphate [Wu 2011]; Ac-(pT)AILER + H2O -> ? (synthetic phosphorylated oligopeptide) [Wu 2011]; Ac-(pT)IALGK + H2O -> ? (synthetic phosphorylated oligopeptide) [Wu 2011]; Ac-RK(pS)AGKPKN + H2O -> ? (synthetic phosphorylated oligopeptide) [Wu 2011]; KR(pT)IRR + H2O -> ? (synthetic phosphorylated oligopeptide) [Wu 2011]; O-phospho-L-serine + H2O -> L-serine + phosphate [Wu 2011]; RRA(pT)VA + H2O -> ? (synthetic phosphorylated oligopeptide) [Wu 2011]; 5-bromo-4-chloro-3-indolyl phosphate + H2O -> 5-bromo-4-chloro-3-hydroxyindole + phosphate [Wang 2011]
Substrates and products in Arabidopsis thaliana: ADP + H2O -> AMP + phosphate [Wang 2011]; dATP + H2O -> dADP + phosphate [Wang 2011]; diphosphate + H2O -> phosphate [Wang 2011]; L-phosphoserine + H2O -> serine + phosphate [Wang 2011]; polyphosphate + H2O -> phosphate [Wang 2011]
Metals and ions in Arabidopsis thaliana: Ca2+ (10 mM, stimulation to 142% of control) [Coello 2002]; Ba2+ (21% increase of activity at 5 mM) [Veljanovski 2006]; Co2+ (47% increase of activity at 5 mM) [Veljanovski 2006]; Mg2+ (preferred divalent cation activator, 90% increase of activity at 5 mM) [Veljanovski 2006]; Mn2+ (44% increase of activity at 5 mM) [Veljanovski 2006]; no effect on APase activity when the reaction mixture (lacking Mg2+) contains 5 mM KCl or 5 mM EDTA [Veljanovski 2006]; Ca2+ (stimulates phytase activity) [Kuang 2009]; Ca2+ (127% of initial activity) [Kuang 2009]; Zn2+ (stimulates phytase activity) [Kuang 2009]; Zn2+ (129.4%, of initial activity) [Kuang 2009]; Mg2+ (enhances activity) [Tran 2010]; Ca2+ (activity depends on divalent cations) [Wu 2011]; Fe2+ (activity depends on divalent cations) [Wu 2011]; Mg2+ (activity depends on divalent cations) [Wu 2011]; Mn2+ (activity depends on divalent cations) [Wu 2011]; Fe (Fe and Zn show a molar ratio of 1:0.75. AtPAP10 contains a bimetal nucleus composed of Fe and Zn) [Wang 2011]; Zn (Fe and Zn show a molar ratio of 1:0.75. AtPAP10 contains a bimetal nucleus composed of Fe and Zn) [Wang 2011]
Activators (+) in Arabidopsis thaliana: ethylene (under phosphate deficiency ethylene mainly enhances enzymatic activity of isoform PAP10 on the root surface, but not PAP10 transcription and protein accumulation. The effect of ethylene on the induction of root-associated PAP10 activity depends on sucrose, but the effect of sucrose does not depend on ethylene) [Zhang 2014]
Inhibitors (-) in Arabidopsis thaliana: F- (10 mM, 91% inhibition) [Coello 2002]; molybdate (10 mM, 98% inhibition) [Coello 2002]; not inhibited by tartrate [Coello 2002]; nitrate (10 mM, 9% inhibition) [Coello 2002]; phosphate (10 mM, 66% inhibition) [Coello 2002]; vanadate (10 mM, 96% inhibition) [Coello 2002]; arsenate (8% residual activity at 5 mM) [Veljanovski 2006]; Cu2+ (2% residual activity at 5 mM) [Veljanovski 2006]; Fe2+ (complete inhibition at 5 mM) [Veljanovski 2006]; molybdate (7% residual activity at 5 mM) [Veljanovski 2006]; NaF (53% residual activity at 5 mM) [Veljanovski 2006]; phosphate (31% residual activity at 5 mM) [Veljanovski 2006]; vanadate (complete inhibition at 5 mM) [Veljanovski 2006]; Zn2+ (10% residual activity at 5 mM) [Veljanovski 2006]; Cu2+ (17.8% of initial activity; inhibites phytase activity) [Kuang 2009]; F- (reduces phytase activity) [Kuang 2009]; molybdate (0.25 mM: enzymatic activity completely abolished) [Kuang 2009]; neither inhibitory nor stimulating: Mn2+, Mg2+, Ni2+, SO4-, and NO3- [Kuang 2009]; PO43- (reduces phytase activity) [Kuang 2009]; SO3- (43.1% of initial activity) [Kuang 2009]; SO32- (inhibites phytase activity) [Kuang 2009]; fluoride (inhibits activity) [Tran 2010]; molybdate [Tran 2010]; vanadate [Tran 2010]; Zn2+ (inhibits activity) [Tran 2010]
IC50 in Arabidopsis thaliana: 2.1 mM for phosphate (in 50 mM sodium acetate, pH 5.6, 5 mM phosphoenolpyruvate, 10 mM MgCl2, 0.2 mM NADH, and 3 units of desalted rabbit muscle lactate dehydrogenase) [Veljanovski 2006]
KM in Arabidopsis thaliana: 0.124 mM for diphosphate (pH 4.8, 37°C) [Coello 2002]; 0.378 mM for Polyphosphate (pH 4.8, 37°C) [Coello 2002]; 2.32 mM for 4-nitrophenyl phosphate (pH 4.8, 37°C) [Coello 2002]; 0.278 mM for sodium phytate [Kuang 2009]; 0.278 mM for myo-inositol hexakisphosphate (37°C, pH 4.5) [Kuang 2009]; 0.703 mM for p-nitrophenyl phosphate [Kuang 2009]; 0.703 mM for 4-nitrophenyl phosphate (37°C, pH 4.5) [Kuang 2009]; 0.801 mM for phosphoenolpyruvate [Kuang 2009]; 0.801 mM for phosphoenolpyruvate (37°C, pH 4.5) [Kuang 2009]; 0.059 mM for phosphoenolpyruvate (pH 5.6, 25°C) [Tran 2010]; 0.178 mM for phosphoenolpyruvate (pH 5.6, 25°C) [Tran 2010]; 11.89 mM for RRA(pT)VA (synthetic phosphorylated oligopeptide, pH 4, 37°C) [Wu 2011]; 12.49 mM for Ac-(pT)AILER (synthetic phosphorylated oligopeptide, pH 4, 37°C) [Wu 2011]; 12.56 mM for KR(pT)IRR (synthetic phosphorylated oligopeptide, pH 4, 37°C) [Wu 2011]; 13.88 mM for Ac-RK(pS)AGKPKN (synthetic phosphorylated oligopeptide, pH 4, 37°C) [Wu 2011]; 16.57 mM for Ac-(pT)IALGK (synthetic phosphorylated oligopeptide, pH 4, 37°C) [Wu 2011]; 42.56 mM for 4-nitrophenyl phosphate (pH 4, 37°C) [Wu 2011]; 47.51 mM for O-phospho-L-serine (pH 4, 37°C) [Wu 2011]
kcat in Arabidopsis thaliana: 8.85 s-1 for sodium phytate [Kuang 2009]; 8.85 s-1 for myo-inositol hexakisphosphate (37°C, pH 4.5) [Kuang 2009]; 161.9 s-1 for p-nitrophenyl phosphate [Kuang 2009]; 161.9 s-1 for 4-nitrophenyl phosphate (37°C, pH 4.5) [Kuang 2009]; 198 s-1 for phosphoenolpyruvate (37°C, pH 4.5) [Kuang 2009]; 198.6 s-1 for phosphoenolpyruvate [Kuang 2009]
kcat/KM in Arabidopsis thaliana: 26.7 mM-1 s-1 for sodium phytate [Kuang 2009]; 31.8 mM-1 s-1 for myo-inositol hexakisphosphate (37°C, pH 4.5) [Kuang 2009]; 232 mM-1 s-1 for 4-nitrophenyl phosphate (37°C, pH 4.5) [Kuang 2009]; 241.3 mM-1 s-1 for p-nitrophenyl phosphate [Kuang 2009]; 248 mM-1 s-1 for phosphoenolpyruvate (37°C, pH 4.5) [Kuang 2009]; 253.8 mM-1 s-1 for phosphoenolpyruvate [Kuang 2009]
Specific activity in Arabidopsis thaliana: 0.44 µmol/min/mg (clarified extract, using phosphoenolpyruvate as a substrate) [Veljanovski 2006]; 421 µmol/min/mg (after 957fold purification, using phosphoenolpyruvate as a substrate) [Veljanovski 2006]; 10 µmol/min/mg (37°C, pH 4.5) [Kuang 2009]; 13.4 µmol/min/mg (substrate: sodium phytate) [Kuang 2009]; 134.7 µmol/min/mg (substrate: phosphoenolpyruvate) [Kuang 2009]; 165.4 µmol/min/mg (substrate: p-nitrophenyl phosphate) [Kuang 2009]
Function in Arabidopsis thaliana: physiological function (gene disruption mutants show a lower phytase and phophatase activity in seedlings and germinating pollen and lower pollen germination rate) [Kuang 2009]; malfunction (a low acid phosphatase 3 mutant is identified and characterized from an Arabidopsis activation-tagged (Weigel) population. The roots of the lap3 plants show lower acid phosphatase activity compared to wild-type ones under low-Pi conditions) [Jin 2011]; malfunction (analysis of atpap12 and atpap26 T-DNA mutants verifies that AtPAP12 and AtPAP26 account for most of the secreted acid phosphatase activity of phosphate-deficient wild-type seedlings) [Tran 2010]; physiological function (AtPAP26 is dual targeted during phosphate stress because it is also the principal intracellular (vacuolar) PAP up-regulated by phosphate-deficient Arabidopsis) [Tran 2010]; malfunction (functional analyses of multiple atpap10 mutant alleles and overexpressing lines show that AtPAP10 plays an important role in plant tolerance to phosphate limitation) [Wang 2011]; malfunction (growth of Atpap10 mutants is reduced under phosphate limitation) [Wang 2011]; physiological function (changes in the phosphatase enzymes might play an important role in the acclimation of Arabidopsis seeds to the changing environmental conditions) [Nasri 2016]

References:
[Lin 1987] Lin, M.F.; Clinton, G.M. Human prostatic acid phosphatase and its phosphotyrosol phosphatase activity (1987), Adv. Protein Phosphatases, 4, 199-228.
[Geier 1989] Geier, C.; von Figura, K.; Pohlmann, R. Structure of the human lysosomal acid phosphatase gene (1989), Eur. J. Biochem., 183, 611-616.
[Hayman 1989] Hayman, A.R.; Warburton, M.J.; Pringle, J.A.S.; Coles, B.; Chambers, T.J. Purification and characterization of a tartrate-resistant acid phosphatase from human osteoclastomas (1989), Biochem. J., 261, 601-609.
[Ketcham 1985] Ketcham, C.M.; Baumbach, G.A.; Bazer, F.W.; Roberts, R.M. The type 5, acid phosphatase from spleen of humans with hairy cell leukemia. Purification, properties, immunological characterization, and comparison with porcine uteroferrin (1985), J. Biol. Chem., 260, 5768-5776.
[Gieselmann 1984] Gieselmann, V.; Hasilik, A.; von Figura, K. Tartrate-inhibitable acid phosphatase. Purification from placenta, characterization and subcellular distribution in fibroblasts (1984), Hoppe-Seyler's Z. Physiol. Chem., 365, 651-660.
[Lin 1983] Lin, M.F.; Lee, C.L.; Li, S.S.L.; Chu, T.M. Purification and characterization of a new human prostatic acid phosphatase isoenzyme (1983), Biochemistry, 22, 1055-1062.
[Wang 1976] Wang, C.C.; Touster, O. Acid phosphatases of HeLa cells: properties and regulation of lysosomal activity by serum (1976), Arch. Biochem. Biophys., 172, 191-201.
[Wojcieszyn 1979] Wojcieszyn, J.W.; Wang, M.C.; Lee, C.L.; Murphy, G.P.; Chu, T.M. Purification and characterization of a human urinary acid phosphatase (1979), J. Appl. Biochem., 1, 223-234.
[Saini 1978] Saini, M.S.; van Etten, R.L. A homogeneous isoenzyme of human liver acid phosphatase (1978), Arch. Biochem. Biophys., 191, 613-624.
[Hollander 1971] Hollander, V.P. Acid phosphatases (1971), The Enzymes, 3rd Ed. (Boyer, P. D. , ed. ), 4, 449-498.
[Dipietro 1971] Dipietro, D.L. Purification and properties of human placental acid phosphatase III (1971), Biochim. Biophys. Acta, 235, 458-465.
[Hayman 1988] Hayman, A.R.; Warburton, M.J.; Pringle, J.A.S.; Chambers, T.J. Tartrate-resistant acid phosphatase: purification and characterization of the human osteaclastoma enzyme (1988), Biochem. Soc. Trans., 16, 895.
[Hayman 1994] Hayman, A.R.; Cox, T.M. Purple acid phosphatase of the human macrophage and osteoclast. Characterization, molecular properties, and crystallization of the recombinant di-iron-oxo protein secreted by baculovirus-infected insect cells (1994), J. Biol. Chem., 269, 1294-1300.
[Kaija 1999] Kaija, H.; Jia, J.; Lindqvist, Y.; Andersson, G.; Vihko, P. Tartrate-resistant bone acid phosphatase: large-scale production and purification of the recombinant enzyme, characterization, and crystallization (1999), J. Bone Miner. Res., 14, 424-430.
[Ostrowski 1994] Ostrowski, W.S.; Kuciel, R. Human prostatic acid phosphatase: selected properties and practical applications (1994), Clin. Chim. Acta, 226, 121-129.
[Dissing 1990] Dissing, J.; Svensmark, O. Human red cell acid phosphatase: purification and properties of the A, B, and C isozymes (1990), Biochim. Biophys. Acta, 1041, 232-242.
[Janckila 2002] Janckila, A.J.; Parthasarathy, R.N.; Parthasarathy, L.K.; Seelan, R.S.; Yam, L.T. Stable expression of human tartrate-resistant acid phosphatase isoforms by CHO cells (2002), Clin. Chim. Acta, 326, 113-122.
[Miyazaki 2001] Miyazaki, S.; Igarashi, M.; Nagata, A.; Komoda, T. Characterizations of recombinant human tartrate-resistant acid phosphatase from osteosarcoma: comparison study between recombinant and placental proteins (2001), Methods Find. Exp. Clin. Pharmacol., 23, 433-439.
[Coello 2002] Coello, P. Purification and characterization of secreted acid phosphatase in phosphorus-deficient Arabidopsis thaliana (2002), Physiol. Plant., 116, 293-298.
[Valizadeh 2004] Valizadeh, M.; Schenk, G.; Nash, K.; Oddie, G.W.; Guddat, L.W.; Hume, D.A.; de Jersey, J.; Burke, T.R.; Hamilton, S. Phosphotyrosyl peptides and analogues as substrates and inhibitors of purple acid phosphatases (2004), Arch. Biochem. Biophys., 424, 154-162.
[Fagerlund 2006] Fagerlund, K.M.; Ylipahkala, H.; Tiitinen, S.L.; Janckila, A.J.; Hamilton, S.; Maentausta, O.; Vaananen, H.K.; Halleen, J.M. Effects of proteolysis and reduction on phosphatase and ROS-generating activity of human tartrate-resistant acid phosphatase (2006), Arch. Biochem. Biophys., 449, 1-7.
[Funhoff 2005] Funhoff, E.G.; Wang, Y.; Andersson, G.; Averill, B.A. Substrate positioning by His92 is important in catalysis by purple acid phosphatase (2005), FEBS J., 272, 2968-2977.
[Tanaka 2004] Tanaka, M.; Kishi, Y.; Takanezawa, Y.; Kakehi, Y.; Aoki, J.; Arai, H. Prostatic acid phosphatase degrades lysophosphatidic acid in seminal plasma (2004), FEBS Lett., 571, 197-204.
[Janckila 2005] Janckila, A.J.; Parthasarathy, R.N.; Parthasarathy, L.K.; Seelan, R.S.; Hsueh, Y.C.; Rissanen, J.; Alatalo, S.L.; Halleen, J.M.; Yam, L.T. Properties and expression of human tartrate-resistant acid phosphatase isoform 5a by monocyte-derived cells (2005), J. Leukocyte Biol., 77, 209-218.
[Strater 2005] Strater, N.; Jasper, B.; Scholte, M.; Krebs, B.; Duff, A.P.; Langley, D.B.; Han, R.; Averill, B.A.; Freeman, H.C.; Guss, J.M. Crystal structures of recombinant human purple acid phosphatase with and without an inhibitory conformation of the repression loop (2005), J. Mol. Biol., 351, 233-246.
[Partanen 2005] Partanen, S. Localisation of high acid phosphotyrosine phosphatase activity in afferent arterioles and glomeruli of human kidney (2005), J. Mol. Histol., 36, 225-233.
[Garba 2006] Garba, I.H.; Gatsing, D.; Ubom, G. Elevated total and isoenzyme forms of acid phosphatase in falciparum malaria (2006), C. R. Biol., 329, 75-78.
[Adams 2007] Adams, L.M.; Warburton, M.J.; Hayman, A.R. Human breast cancer cell lines and tissues express tartrate-resistant acid phosphatase (TRAP) (2007), Cell Biol. Int., 31, 191-195.
[Flanagan 2006] Flanagan, J.U.; Cassady, A.I.; Schenk, G.; Guddat, L.W.; Hume, D.A. Identification and molecular modeling of a novel, plant-like, human purple acid phosphatase (2006), Gene, 377, 12-20.
[Veljanovski 2006] Veljanovski, V.; Vanderbeld, B.; Knowles, V.L.; Snedden, W.A.; Plaxton, W.C. Biochemical and molecular characterization of AtPAP26, a vacuolar purple acid phosphatase up-regulated in phosphate-deprived Arabidopsis suspension cells and seedlings (2006), Plant Physiol., 142, 1282-1293.
[Zhang 2008] Zhang, W.; Gruszewski, H.A.; Chevone, B.I.; Nessler, C.L. An Arabidopsis purple acid phosphatase with phytase activity increases foliar ascorbate (2008), Plant Physiol., 146, 431-440.
[Vovk 2008] Vovk, A.I.; Mischenko, I.M.; Tanchuk, V.Y.; Kachkovskii, G.A.; Sheiko, S.Y.; Kolodyazhnyi, O.I.; Kukhar, V.P. Stereoselectivity of binding of alpha-(N-benzylamino)benzylphosphonic acids to prostatic acid phosphatase (2008), Bioorg. Med. Chem. Lett., 18, 4620-4623.
[Kawaguchi 2008] Kawaguchi, T.; Nakano, T.; Sasagawa, K.; Ohashi, T.; Miura, T.; Komoda, T. Tartrate-resistant acid phosphatase 5a and 5b contain distinct sugar moieties (2008), Clin. Biochem., 41, 1245-1249.
[Yamada 2008] Yamada, S.; Inaba, M.; Kurajoh, M.; Shidara, K.; Imanishi, Y.; Ishimura, E.; Nishizawa, Y. Utility of serum tartrate-resistant acid phosphatase (TRACP5b) as a bone resorption marker in patients with chronic kidney disease: independence from renal dysfunction (2008), Clin. Endocrinol. (Oxf.), 69, 189-196.
[Sharma 2008] Sharma, S.; Rauk, A.; Juffer, A.H. A DFT study on the formation of a phosphohistidine intermediate in prostatic acid phosphatase (2008), J. Am. Chem. Soc., 130, 9708-9716.
[de Souza Malaspina 2008] de Souza Malaspina, T.S.; dos Santos, C.X.; Campanelli, A.P.; Laurindo, F.R.; Sogayar, M.C.; Granjeiro, J.M. Tartrate-resistant acid phosphatase activity and glutathione levels are modulated during hFOB 1.19 osteoblastic differentiation (2008), J. Mol. Histol., 39, 627-634.
[White 2009] White, K.Y.; Rodemich, L.; Nyalwidhe, J.O.; Comunale, M.A.; Clements, M.A.; Lance, R.S.; Schellhammer, P.F.; Mehta, A.S.; Semmes, O.J.; Drake, R.R. Glycomic characterization of prostate-specific antigen and prostatic acid phosphatase in prostate cancer and benign disease seminal plasma fluids (2009), J. Proteome Res., 8, 620-630.
[Siddique 2009] Siddique, S.; Endres, S.; Atkins, J.M.; Szakasits, D.; Wieczorek, K.; Hofmann, J.; Blaukopf, C.; Urwin, P.E.; Tenhaken, R.; Grundler, F.M.; Kreil, D.P.; Bohlmann, H. Myo-inositol oxygenase genes are involved in the development of syncytia induced by Heterodera schachtii in Arabidopsis roots (2009), New Phytol., 184, 457-472.
[Reddy 2010] Reddy, V.S.; Rao, D.K.; Rajasekharan, R. Functional characterization of lysophosphatidic acid phosphatase from Arabidopsis thaliana (2010), Biochim. Biophys. Acta, 1801, 455-461.
[Kuang 2009] Kuang, R.; Chan, K.H.; Yeung, E.; Lim, B.L. Molecular and biochemical characterization of AtPAP15, a purple acid phosphatase with phytase activity, in Arabidopsis (2009), Plant Physiol., 151, 199-209.
[Chuang 2010] Chuang, T.D.; Chen, S.J.; Lin, F.F.; Veeramani, S.; Kumar, S.; Batra, S.K.; Tu, Y.; Lin, M.F. Human prostatic acid phosphatase, an authentic tyrosine phosphatase, dephosphorylates ErbB-2 and regulates prostate cancer cell growth (2010), J. Biol. Chem., 285, 23598-23606.
[Sowa 2010] Sowa, N.A.; Street, S.E.; Vihko, P.; Zylka, M.J. Prostatic acid phosphatase reduces thermal sensitivity and chronic pain sensitization by depleting phosphatidylinositol 4,5-bisphosphate (2010), J. Neurosci., 30, 10282-10293.
[Jin 2011] Jin, Y.; Won, S.; Jeon, H.; Park, S.; Kim, M. Identification and molecular characterization of a low acid phosphatase 3 (lap3) mutant based on the screening of an Arabidopsis activation-tagged population (2011), Plant Biotechnol. Rep., 5, 45-51.
[Tran 2010] Tran, H.T.; Qian, W.; Hurley, B.A.; She, Y.M.; Wang, D.; Plaxton, W.C. Biochemical and molecular characterization of AtPAP12 and AtPAP26: the predominant purple acid phosphatase isozymes secreted by phosphate-starved Arabidopsis thaliana (2010), Plant Cell Environ., 33, 1789-1803.
[Wu 2011] Wu, H.Y.; Liu, M.S.; Lin, T.P.; Cheng, Y.S. Structural and functional assays of AtTLP18.3 identify its novel acid phosphatase activity in thylakoid lumen (2011), Plant Physiol., 157, 1015-1025.
[Wang 2011] Wang, L.; Li, Z.; Qian, W.; Guo, W.; Gao, X.; Huang, L.; Wang, H.; Zhu, H.; Wu, J.W.; Wang, D.; Liu, D. Arabidopsis purple acid phosphatase AtPAP10 is predominantly associated with the root surface and plays an important role in plant tolerance to phosphate limitation (2011), Plant Physiol., 157, 1283-99.
[Zhang 2014] Zhang, Y.; Wang, X.; Lu, S.; Liu, D. A major root-associated acid phosphatase in Arabidopsis, AtPAP10, is regulated by both local and systemic signals under phosphate starvation (2014), J. Exp. Bot., 65, 6577-6588.
[Nasri 2016] Nasri, N.; Maatallah, S.; Kaddour, R.; Lachaal, M. Effect of salinity on Arabidopsis thaliana seed germination and acid phosphatase activity (2016), Arch. Biol. Sci., 68, 17-23 .
[Luchter-Wasylewska 2016] Luchter-Wasylewska, E.; Górny, M.; Usachova, T.; Usachov, V. Homotropic allostery of nucleotidase activity of human prostatic acid phosphatase (2016), J. Mol. Catal. B, 128, 73-77 .